KDM7A
Type: protein
Organism: Homo sapiens
Identifier: Q6ZMT4
Protein name: Lysine-specific demethylase 7A

Curated causal relations that act on it:
- 2-oxoglutarate(2-) (small molecule) up-regulates the activity of KDM7A by chemical activation.
  Evidence (PMID 29981745): Histone lysine demethylases (KDMs) are 2-oxoglutarate-dependent dioxygenases (2-OGDDs) that regulate gene expression by altering chromatin structure.  2-OG is a central intermediate of the Krebs cycle, where it is produced by isocitrate dehydrogenase (IDH) isoenzymes 2 and 3.
- EPAS1 (Endothelial PAS domain-containing protein 1) increases the expression of KDM7A by transcriptional regulation.
  Evidence (PMID 32938217; Homo sapiens): To this end, we confirm that KDM3A, KDM4B, KDM4C, KDM5B, KDM5C, and KDM62 are direct targets of HIF-1a while extent the list of known targets to KDM2A, KDM2B, KDM4D, KDM5A, and KDM6A. The results demonstrated that majority of the KDMs were similarly induced (KDM2A, KDM2B, KDM3A, KDM4B, KDM4C, KDM4D, KDM5A, KDM5B, KDM5C, KDM6B, and KDM7A) or repressed (KDM NO66 and KDM1A) by both HIF-1a and HIF-2a.
- HIF1A (Hypoxia-inducible factor 1-alpha) increases the expression of KDM7A by transcriptional regulation.
  Evidence (PMID 32938217; Homo sapiens): To this end, we confirm that KDM3A, KDM4B, KDM4C, KDM5B, KDM5C, and KDM62 are direct targets of HIF-1a while extent the list of known targets to KDM2A, KDM2B, KDM4D, KDM5A, and KDM6A. The results demonstrated that majority of the KDMs were similarly induced (KDM2A, KDM2B, KDM3A, KDM4B, KDM4C, KDM4D, KDM5A, KDM5B, KDM5C, KDM6B, and KDM7A) or repressed (KDM NO66 and KDM1A) by both HIF-1a and HIF-2a.